A compound

Properties:
- Formula: C28H46O3
- Exact mass: 430.3447
- Mol weight: 430.66

Classification:
- Lipids > ST  Sterol lipids > ST01 Sterols > ST0103 Ergosterols and C24-methyl derivatives

The compound described above: Hatomasterol
KEGG compound C14160

Cross-references:
- PubChem: 7846972
- ChEBI: 34782
- LIPIDMAPS: LMST01031213
- J-GLOBAL: J2.131.241J
